N-hydroxy-L-isoleucine + reduced [NADPH--hemoprotein reductase] + O2 = N,N-dihydroxy-L-isoleucine + oxidized [NADPH--hemoprotein reductase] + H2O + H(+)
Rhea reaction RHEA:30483

Participants:
- N-hydroxy-L-isoleucine [N-hydroxy-L-isoleucinate]: CHEBI:61131; formula C6H12NO3, charge -1; SMILES CC[C@H](C)[C@H](NO)C(=O)[O-]
- reduced [NADPH--hemoprotein reductase]: GENERIC:11964; reactive part FMNH2 (CHEBI:57618)
- O2 [dioxygen]: CHEBI:15379; formula O2, charge 0; SMILES O=O
- N,N-dihydroxy-L-isoleucine [N,N-dihydroxy-L-isoleucinate]: CHEBI:61133; formula C6H12NO4, charge -1; SMILES CC[C@H](C)[C@@H](C(=O)[O-])N(O)O
- oxidized [NADPH--hemoprotein reductase]: GENERIC:11965; reactive part FMN (CHEBI:58210)
- H2O [water]: CHEBI:15377; formula H2O, charge 0; SMILES O
- H(+) [hydron]: CHEBI:15378; formula H, charge 1; SMILES [H+]
Reaction SMILES (left to right): CC[C@H](C)[C@H](NO)C(=O)[O-].CC1=C(C)C=C2C(=C1)NC1=C(NC(=O)NC1=O)N2C[C@H](O)[C@H](O)[C@H](O)COP(=O)([O-])[O-].O=O>>CC[C@H](C)[C@@H](C(=O)[O-])N(O)O.CC1=C(C)C=C2C(=C1)/N=C1/C(=O)[N-]C(=O)N=C1N2C[C@H](O)[C@H](O)[C@H](O)COP(=O)([O-])[O-].[H]O[H].[H+]
Status: approved, chemically balanced.
Cross-references: MetaCyc RXN-9638; KEGG R10028
Comment: RHEA:30483 part of RHEA:28602

Enzymes curated in Swiss-Prot (4 proteins, 2 organisms):
- Lotus japonicus (Lotus corniculatus var. japonicus): CYP79D4, Isoleucine N-monooxygenase 2 (Q6J540; curator inference; PMID:15122013); CYP79D3, Isoleucine N-monooxygenase 1 (Q6J541; curator inference; PMID:15122013)
- Manihot esculenta (Cassava) (Jatropha manihot): CYP79D2, Valine N-monooxygenase 2 (Q9M7B7; curator inference; PMID:10636899); CYP79D1, Valine N-monooxygenase 1 (Q9M7B8; curator inference; PMID:10636899)

Literature: PMID:10636899, PMID:15122013
